A pathway in Homo sapiens.

Interactions:
- Frizzled (FZD6) inhibits GSK3B:Phosphate:APC:CK1 (CSNK1A1):AXIN (AXIN2) complex
- GSK3B:Phosphate:APC:CK1 (CSNK1A1):AXIN (AXIN2) complex stimulates Catenin beta-1 (CTNNB1) [nucleus]
- GSK3B:Phosphate:APC:CK1 (CSNK1A1):AXIN (AXIN2) complex inhibits Junction plakoglobin (JUP):Catenin beta-1 (CTNNB1) complex
- Catenin beta-1 (CTNNB1) [nucleus] leads to Proteosomal Degradation
- Catenin beta-1 (CTNNB1) [nucleus] binds BCL9:PYGO (PYGO1) complex
- BCL9:PYGO (PYGO1) complex stimulates TCF (TCF3):LEF (LEF1) complex
- TCF (TCF3):LEF (LEF1) complex leads to SALL4 [nucleus]
- TCF (TCF3):LEF (LEF1) complex leads to cyclin-D1 (CCND1) [nucleus]
- TCF (TCF3):LEF (LEF1) complex leads to c-MYC [nucleus]
- TCF (TCF3):LEF (LEF1) complex leads to PPARD [nucleus]
- SALL4 [nucleus] stimulates Junction plakoglobin (JUP):Catenin beta-1 (CTNNB1) complex
- (FGFR2, KDR, INSR, FGFR3, IGF1R, KIT, FGFR1, EPHA2, EGFR, CSF1R, FGFR4, FLT1, FLT4, NGFR, MET, PDGFRA, PDGFRB, TEK, FLT3, NTRK1, NTRK2) leads to (PIK3CA, PIK3CB, PIK3CD, PIK3CG)
- (FGFR2, KDR, INSR, FGFR3, IGF1R, KIT, FGFR1, EPHA2, EGFR, CSF1R, FGFR4, FLT1, FLT4, NGFR, MET, PDGFRA, PDGFRB, TEK, FLT3, NTRK1, NTRK2) leads to RAS (HRAS)
- (FGFR2, KDR, INSR, FGFR3, IGF1R, KIT, FGFR1, EPHA2, EGFR, CSF1R, FGFR4, FLT1, FLT4, NGFR, MET, PDGFRA, PDGFRB, TEK, FLT3, NTRK1, NTRK2) leads to STAT3:JAK2 complex
- RAS (HRAS) leads to RAS (HRAS)
- STAT3:JAK2 complex leads to (AKT2, AKT3, AKT1)
- (AKT2, AKT3, AKT1) leads to PRAS40 (AKT1S1):TEL2 (TELO2):TTI1:MLST8:DEPTOR:MTOR:RPTOR complex
- (AKT2, AKT3, AKT1) leads to GSK3B:Phosphate:APC:CK1 (CSNK1A1):AXIN (AXIN2) complex
- (AKT2, AKT3, AKT1) leads to MDM2 [nucleus] (PMID 26358421)
- (AKT2, AKT3, AKT1) inhibits FOXO1
- (AKT2, AKT3, AKT1) inhibits (TSC1, TSC2)
- (AKT2, AKT3, AKT1) leads to CHUK:IKBKB {P}:IKBKG complex (PMID 26078352)
- MDM2 [nucleus] leads to MDM2 [nucleus]
- MDM2 [nucleus] inhibits P21 (CDKN1A) [nucleus] (PMID 26358421)
- MDM2 [nucleus] leads to (AKT2, AKT3, AKT1) (PMID 26358421)
- MDM2 [nucleus] inhibits TP53 [nucleus]
- TP53 [nucleus] leads to MDM2 [nucleus] (PMID 27282309)
- (TSC1, TSC2) leads to RHEB
- RHEB leads to PRAS40 (AKT1S1):TEL2 (TELO2):TTI1:MLST8:DEPTOR:MTOR:RPTOR complex
- ULK2 inhibits PRAS40 (AKT1S1):TEL2 (TELO2):TTI1:MLST8:DEPTOR:MTOR:RPTOR complex
- AML1:RUNX1T1 complex stimulates Junction plakoglobin (JUP):Catenin beta-1 (CTNNB1) complex
- RARA:PML complex stimulates Junction plakoglobin (JUP):Catenin beta-1 (CTNNB1) complex
- PLZF (ZBTB16):RARA complex stimulates Junction plakoglobin (JUP):Catenin beta-1 (CTNNB1) complex
- FAK (PTK2):SRC complex leads to (PIK3CA, PIK3CB, PIK3CD, PIK3CG) (PMID 32882916)
- FAK (PTK2):SRC complex leads to RAS (HRAS) (PMID 32882916)
- GTP:RAS (HRAS) complex leads to RAF (RAF1) (PMID 23395095)
- RAF (RAF1) leads to (MAP2K1, MAP2K2) (PMID 23395095)
- (MAP2K1, MAP2K2) leads to (ERK1 (MAPK3), ERK2 (MAPK1)) (PMID 23395095, 32882916)
- IL11 leads to IL6
- IL6 binds IL6R
- IL6R is converted to STAT3:JAK2 complex
- RELA:NFKBIA:REL:NFKB1:NFKBIE complex modifies RELA:NFKBIA {P}:REL:NFKB1:NFKBIE {P} complex (stimulated by CHUK:IKBKB {P}:IKBKG complex)
- RELA:NFKBIA {P}:REL:NFKB1:NFKBIE {P} complex is converted to RELA:REL:NFKB1 complex
- RETN leads to (PIK3CA, PIK3CB, PIK3CD, PIK3CG)
- RETN leads to (CRAF (RAF1), BRAF)
- RETN leads to CHUK:IKBKB {P}:IKBKG complex
- GDP is converted to GTP (requires (SOS2, SOS1); PMID 25323927, 17540168, 17112607, 29610148)
- RAS (KRAS) stimulates CRAF (RAF1) (PMID 25907612, 15664191)
- RAS (KRAS) stimulates BRAF (stimulated by KSR1; PMID 25907612, 15664191, 29433126)
- BRAF stimulates (MAP2K2, MAP2K1) (PMID 17112607, 18668205, 25907612)
- (MAP2K2, MAP2K1) stimulates MAPK3 (PMID 17112607, 18668205, 25907612)
- MAPK3 stimulates MAPK3 [nucleus] (PMID 17112607, 18668205)
- MAPK3 inhibits BRAF (PMID 15664191, 19933846)
- MAPK3 inhibits GRB2 (GAREM2)
- MAPK3 [nucleus] stimulates (ELK1, c-FOS, c-MYC, c-JUN) (PMID 17112607, 18668205)
- GRB2 (GAREM2) stimulates (SOS2, SOS1) (PMID 17112607, 25323927)
- PIP3 leads to PIP2 (inhibited by PTEN)
- PIP3 leads to (AKT2, AKT3, AKT1)
- PIP2 leads to PIP3 (catalysed by (PIK3CA, PIK3CB, PIK3CD, PIK3CG))

Also drawn, without a connecting line: SHC (SHC1); GRB2; SOS (SOS1); SHC1

Genes and proteins (100): IL11, TP53, RETN, RAF1, HRAS, GRB2, TSC1, SHC1, ULK2, FOXO1, MAPK3, PTK2, RHEB, MAP2K1, TSC2, SRC, PTEN, SOS1, PIK3CA, PIK3CB, PIK3CD, PIK3CG, MAPK1, MAP2K2, AKT1S1, TELO2, TTI1, MLST8, DEPTOR, MTOR, RPTOR, MDM2, CDKN1A, FGFR2, KDR, INSR, FGFR3, IGF1R, KIT, FGFR1, EPHA2, EGFR, CSF1R, FGFR4, FLT1, FLT4, NGFR, MET, PDGFRA, PDGFRB, TEK, FLT3, NTRK1, NTRK2, IL6, AKT2, STAT3, AKT3, AKT1, IL6R, JAK2, RELA, NFKBIA, REL, NFKB1, NFKBIE, CHUK, IKBKB, IKBKG, JUP, MYC, AML1, TCF3, LEF1, PPARD, GSK3B, FZD6, WNT1, RARA, ZBTB16, CCND1, BCL9, RUNX1T1, PML, CTNNB1, LRP6, APC, CSNK1A1, LRP5, AXIN2, SALL4, PYGO1, KSR1, ELK1, FOS, JUN, KRAS, SOS2, BRAF, GAREM2

Metabolites: PIP3 (CHEBI:16618), GDP (CHEBI:17552), PIP2 (CHEBI:18348), GTP (CHEBI:37565), Phosphate (HMDB0001429), GTP (CHEBI:15996)

This is the pathway: Hallmark of cancer: sustaining proliferative signaling
Organism: Homo sapiens. WikiPathways WP5475.
Classified as: cancer pathway; signaling pathway

The proliferative signalling is one of the hallmarks of cancer.

Diagram labels: PI3K; Activation of Wnt Pathway; Transcription
Notes on components:
- TCF (TCF3): TCF Not Specified
- LEF (LEF1): LEF Not Specified
- Frizzled (FZD6): Frizzled Not Specified
- WNT (WNT1): Wnt Not Specified
- PYGO (PYGO1): PYGO Not Specified
- RAS (KRAS): RAS protein has three isoforms ( K,N and H RAS). the isoforms differ in ability of activating RAF protein, the isoform which is responsable the most of activating of Raf protein is Kras> also, HRAS has the ability of activating the RAF proteins but less efficiently than KRAS. (PMID: 9727023)
- MAPK3: Also known as ERK
Literature for components:
- ULK2: PMID 31283845
- RPTOR: PMID 27507853
- KSR1: PMID 29433126
- RAS (KRAS): PMID 17540175, 21924373, 3283542, 22589270, 9727023, 11278702, 3283656, 10468914, 12866375, 26878173, 10951588, 16785999, 25323927
- MAP2K1: PMID 15781663
- SOS2: PMID 17112607
- MAPK3: PMID 19933846, 15781663
- SHC1: PMID 15982921
- BRAF: PMID 25907612, 19933846, 14602780, 12670889, 15781663, 28323937
- SOS1: PMID 17112607
- GRB2 (GAREM2): PMID 15982921
References:
- Nikiforova MN et al. (2003) BRAF mutations in thyroid tumors are restricted to papillary carcinomas and anaplastic or poorly differentiated carcinomas arising from papillary carcinomas. J Clin Endocrinol Metab. PMID 14602780
- Mossman BT et al. (2013) New insights into understanding the mechanisms, pathogenesis, and management of malignant mesotheliomas. Am J Pathol. PMID 23395095
- Urso L et al. (2016) Critical review about MDM2 in cancer: Possible role in malignant mesothelioma and implications for treatment. Crit Rev Oncol Hematol. PMID 26358421
- Yan J et al. (1998) Ras isoforms vary in their ability to activate Raf-1 and phosphoinositide 3-kinase. J Biol Chem. PMID 9727023
- Hylebos M et al. (2016) The Genetic Landscape of Malignant Pleural Mesothelioma: Results from Massively Parallel Sequencing. J Thorac Oncol. PMID 27282309
- Saavedra HI et al. (2000) The RAS oncogene induces genomic instability in thyroid PCCL3 cells via the MAPK pathway. Oncogene. PMID 10951588
- Bandaru P et al. (2019) The Interdependent Activation of Son-of-Sevenless and Ras. Cold Spring Harb Perspect Med. PMID 29610148
- Huleihel M et al. (1986) Characterization of murine A-raf, a new oncogene related to the v-raf oncogene. Mol Cell Biol. PMID 3491291
- Lavoie H et al. (2015) Regulation of RAF protein kinases in ERK signalling. Nat Rev Mol Cell Biol. PMID 25907612
- Ikawa S et al. (1988) B-raf, a new member of the raf family, is activated by DNA rearrangement. Mol Cell Biol. PMID 3043188
- Bos JL (1988) The ras gene family and human carcinogenesis. Mutat Res. PMID 3283542
- Bos JL et al. (2007) GEFs and GAPs: critical elements in the control of small G proteins. Cell. PMID 17540168
- Esapa CT et al. (1999) Prevalence of Ras mutations in thyroid neoplasia. Clin Endocrinol (Oxf). PMID 10468914
- Arighi E et al. (2005) RET tyrosine kinase signaling in development and cancer. Cytokine Growth Factor Rev. PMID 15982921
- Cakiroglu E et al. (2020) Genomics and Functional Genomics of Malignant Pleural Mesothelioma. Int J Mol Sci. PMID 32882916
- Marie-Claude Jaurand et al. (2015) Biomolecular Pathways and Malignant Pleural Mesothelioma Malignant Pleural Mesothelioma: Present Status and Future Directions. DOI 10.2174/9781681081946116010017
- Prior IA et al. (2012) Ras trafficking, localization and compartmentalized signalling. Semin Cell Dev Biol. PMID 21924373
- Carbone M et al. (2019) Mesothelioma: Scientific clues for prevention, diagnosis, and therapy. CA Cancer J Clin. PMID 31283845
- Suárez HG et al. (1988) Detection of activated ras oncogenes in human thyroid carcinomas. Oncogene. PMID 3283656
- Kimura ET et al. (2003) High prevalence of BRAF mutations in thyroid cancer: genetic evidence for constitutive activation of the RET/PTC-RAS-BRAF signaling pathway in papillary thyroid carcinoma. Cancer Res. PMID 12670889
- Dougherty MK et al. (2005) Regulation of Raf-1 by direct feedback phosphorylation. Mol Cell. PMID 15664191
- Vitagliano D et al. (2006) Thyroid targeting of the N-ras(Gln61Lys) oncogene in transgenic mice results in follicular tumors that progress to poorly differentiated carcinomas. Oncogene. PMID 16785999
- Zhu Z et al. (2003) Molecular profile and clinical-pathologic features of the follicular variant of papillary thyroid carcinoma. An unusually high prevalence of ras mutations. Am J Clin Pathol. PMID 12866375
- Krishna M et al. (2008) The complexity of mitogen-activated protein kinases (MAPKs) made simple. Cell Mol Life Sci. PMID 18668205
- Walsh AB et al. (2001) Differential activation of the Rac pathway by Ha-Ras and K-Ras. J Biol Chem. PMID 11278702
- Kato S et al. (2016) Genomic Landscape of Malignant Mesotheliomas. Mol Cancer Ther. PMID 27507853
- Shaul YD et al. (2007) The MEK/ERK cascade: from signaling specificity to diverse functions. Biochim Biophys Acta. PMID 17112607
- Gupta S et al. (2007) Binding of ras to phosphoinositide 3-kinase p110alpha is required for ras-driven tumorigenesis in mice. Cell. PMID 17540175
- Melo M et al. (2017) TERT, BRAF, and NRAS in Primary Thyroid Cancer and Metastatic Disease. J Clin Endocrinol Metab. PMID 28323937
- Landa I et al. (2016) Genomic and transcriptomic hallmarks of poorly differentiated and anaplastic thyroid cancers. J Clin Invest. PMID 26878173
- Benedetti S et al. (2015) Reactive oxygen species a double-edged sword for mesothelioma. Oncotarget. PMID 26078352
- Cox AD et al. (2014) Drugging the undruggable RAS: Mission possible? Nat Rev Drug Discov. PMID 25323927
- Prior IA et al. (2012) A comprehensive survey of Ras mutations in cancer. Cancer Res. PMID 22589270
- Lavoie H et al. (2018) MEK drives BRAF activation through allosteric control of KSR proteins. Nature. PMID 29433126
- Rapp UR et al. (1983) Structure and biological activity of v-raf, a unique oncogene transduced by a retrovirus. Proc Natl Acad Sci U S A. PMID 6308607
- Ritt DA et al. (2010) Impact of feedback phosphorylation and Raf heterodimerization on normal and mutant B-Raf signaling. Mol Cell Biol. PMID 19933846
- Mitsutake N et al. (2005) Conditional BRAFV600E expression induces DNA synthesis, apoptosis, dedifferentiation, and chromosomal instability in thyroid PCCL3 cells. Cancer Res. PMID 15781663